Synaptic location of elements of canonical glutamate signaling pathway
Altered expression of glutamate signaling, growth factor and glia genes in the locus coeruleus of patients with major depression. René Bernard, et al. Mol Psychiatry. 2011 Jun;16(6):634-646. PMC2927798, F1

Synaptic location of elements of canonical glutamate signaling pathway. Model of glutamate synapse consisting of pre- and postsynaptic neuron and glial cell depicting the cellular location of key glutamate signaling and interacting proteins according the IPA knowledge base. Marked in green are gene products that are downregulated, whereas highlighted in red are upregulated gene products in the LC of MDD patients.Abbreviations: CALM – calmodulin; HOMER – homer homolog; Gβγ – beta/gamma subunit of G protein coupled receptor; GLNS – glutamine synthetase; GLS – glutaminase; GRIA – glutamate receptor, ionotropic AMPA; GRID – glutamate receptor, ionotropic, delta; GRIK – glutamate receptor, ionotropic, kainite; GRIN - glutamate receptor, ionotropic, NMDA; GRIP – glutamate receptor binding protein; GRM –glutamate receptor, metabotropic; PICK1 – protein interacting with C kinase 1; PSD-95 – postsynaptic density protein 95; SLC – member of solute carrier family
